GPR50-MTNR1A complex
Homo sapiens, CORUM

MT1 loses its ability to bind to melatonin receptor-specific agonists and to couple to G proteins when engaged into GPR50/MT1 heterodimers (PMID: 16778767).

Functions: G protein-coupled receptor signaling pathway; melatonin receptor activity
Disease: A deletion mutant of GPR50 has been shown to be genetically associated with mental diseases such as bipolar affective disorder and major depressive disorder (PMID: 16778767).
Cell line: HEK293 cells
Purification: bioluminescence resonance energy transfer; coimmunoprecipitation
Reference: PMID 16778767

Subunits (2):
- MTNR1A (melatonin receptor 1A): Melatonin receptor type 1A
- GPR50 (G protein-coupled receptor 50): Melatonin-related receptor
